Pathway figure: Representative autophagy-modulating small molecules in HCC
Paper: Modulation of the Autophagy-Lysosomal Pathway in Hepatocellular Carcinoma Using Small Molecules. Yu Geon Lee, et al. Molecules. 2020 Apr;25(7):1580. PMC7181071, Figure 2
Candidate Homo sapiens genes, from OCR of the figure and alias matching: MAPK8, MAPK9, MAPK10, PRKAG2, PRKAA1, PRKAA2, PRKAB1, PRKAB2, PRKAG1, PRKAG3, AKT2, AKT3, AKT1, MAPK14, MAPK3, MAPK11, MAPK13, MAPK12, MAPK1, MAK

Caption: Representative autophagy-modulating small molecules in HCC. Diverse small molecules can modulate autophagy in HCC at different steps. Small molecules capable of activating (↑) or inhibiting (↓) autophagy through the regulation and autophagy-related signaling and process are proposed. Small molecules that affect HCC cell fate by autophagy modulation are shown in green boxes (cell death) and orange boxes (cell survival). ApoG2, Apogossypolone; EGCG, (-)-Epigallocatechin-3-O-gallate; ROS, reactive oxygen species; JNK, c-Jun N-terminal kinase; ER. endoplasmic reticulum; AKT/mTOR, protein kinase B/mammalian target of rapamycin; MAPK, mitogen-activated protein kinase.
